COPE: pathway-derived functional interactions
Reactome functional interaction network. Organism: Homo sapiens.

- COPE is functionally linked, without direction, to [same complex, shared input] ACTR10, ACTR1A, ANK1, ANK2, ANK3, ARF4, ARFGAP1, ARFGAP2, ARFGAP3, BET1, BET1L, BNIP1, CAPZA1, CAPZA2, CAPZA3, CAPZB, CD55, CD59, CENPE, COG1, COG2, COG3, COG4, COG5, COG6, COG7, COG8, DCTN1, DCTN2, DCTN3, DCTN4, DCTN5, DCTN6, DYNC1H1, DYNC1I1, DYNC1I2, DYNC1LI1, DYNC1LI2, DYNLL1, DYNLL2, FOLR1, GBF1, GOLGA2, GOLGB1, GORASP1, GOSR1, GOSR2, INS, KDELR1, KDELR2, KDELR3, KIF11, KIF15, KIF18A, KIF22, KIF23, KIF26A, KIF2A, KIF2B, KIF2C, KIF3A, KIF3B, KIF3C, KIF4A, KIF4B, KIF5A, KIFAP3, KLC1, KLC2, NBAS, RAB1B, RACGAP1, RINT1, SEC22B, SPTA1, SPTAN1, SPTB, SPTBN1, SPTBN2, SPTBN4, SPTBN5, STX18, STX5, SURF4, TMED10, TMED2, TMED3, TMED7, TMED9, TMEM115, USE1, USO1, YKT6, ZW10.
- COPE is functionally linked, without direction, to [same complex] ARCN1, COPA, COPB1, COPB2, COPG1, COPG2, COPZ1, COPZ2.